Pathway figure: Development and Clinical Applications of PI3K/AKT/mTOR Pathway Inhibitors as a Therapeutic Option for Leukemias
Paper: Development and Clinical Applications of PI3K/AKT/mTOR Pathway Inhibitors as a Therapeutic Option for Leukemias. ANNA KAROLYNA DA COSTA MACHADO, et al. Cancer Diagn Progn. 2024 Jan-Feb;4(1):9-24. PMC10758851, F1
Candidate Homo sapiens genes, from OCR of the figure and alias matching: BCR, PTEN, TSC1, TSC2, CHUK, RHEB, DEPTOR, RICTOR, MLST8, TTI1, MDM2

Caption: PI3K/AKT/mTOR intracellular signaling. Activation of PI3KIA begins from receptor tyrosine kinases (RTKs), G-protein coupled receptors (GPCRs) or other cell-specific receptors, such as B-cell receptor (BCR), while the PI3KIB isoform is activated exclusively through GPCR signaling. Both types of activation induce conversion of phosphatidylinositol 4,5-bisphosphate (PIP2) into phosphatidylinositol 3,4,5-triphosphate (PIP3), in a reaction that may be reversed through the inhibitory catalytic activity of phosphatase and tensin homolog (PTEN). PIP3 acts as a downstream messenger for activation of components of cellular pathways, including AKT serine/threonine kinase (AKT), which ultimately lead to cell cycle progression, apoptosis inhibition and maintenance of cell metabolism through regulation of major signaling proteins such as glycogen synthase kinase 3 (GSK3), forkhead box (FOXO), nuclear factor kappa B (NFkB) and tumor protein 53 (p53). AKT also activates downstream pathways important for cell homeostasis, including the mechanistic target of Rapamycin kinase (mTOR) activity, which corroborates AKT function in cell survival and regulation of metabolic activities. Downstream activation of component of inhibitor of nuclear factor kappa B kinase complex, conserved helix-loophelix ubiquitous kinase (CHUK), by AKT induces phosphorylation of both mTOR complex 1 (mTORC1) and mTOR complex 2 (mTORC2), which are the main effectors of mTOR activity and lead to cell regulation and survival, but also to phosphorylation-mediated feedback activation of AKT.
